Differential signaling pathways activated by B1ARs and B2ARs in cardiomyocytes
Targeting cardiac β-adrenergic signaling via GRK2 inhibition for heart failure therapy. Alessandro Cannavo, et al. Front Physiol. 2013;4:264. PMC3783981, Figure 1

Differential signaling pathways activated by β1ARs and β2ARs in cardiomyocytes. Following SNS catecholamines (Norepinephrine-NE) stimulation, activated β1ARs and β2ARs induce the production of cAMP through Gs activation of adenylyl cyclase (AC). Next, cAMP activates PKA resulting in positive chronotropic and inotropic effects. Secondarily, β1AR through Gs and Calmodulin-dependent kinase (CAMKII) dependent pathway can induce myocyte apoptotic responses after increased catecholamine stimulation. In contrast, β2ARs can induce the activation of Gi dependent cell survival and anti-apoptotic signaling through Akt. Both β ARs are regulated by GRK2 phosphorylation causing the dampening of G protein activation and chronically this leads to receptor down-regulation and the loss of inotropic reserve. Heightened GRK2 activity, as seen in human HF, appears to have a net pro-death effect due, at least in part to desensitization of β2ARs (Brinks et al., ) and also due to novel GPCR-independent mitochondrial targeting (Chen et al., ).

Candidate Homo sapiens genes, from OCR of the figure and alias matching: PRKACB, PRKACA, PRKACG, ADRB2, PRKAR1A, AKT1, AKT2, GRK2, PRKAR2B, PRKAR2A, AKT3, PRKAR1B, CAMK2B
